Organism: Pseudomonas aeruginosa PAO1
Location: Cytoplasmic
General function: response to stress

Gene Ontology
Process: response to stress

Protein: hypothetical protein (PA5027)